# MMRN2
Organism: Homo sapiens

Complexes listed under this subunit:
- Multimerin-2 complex: MMRN2 x3 [ComplexPortal; PMID 22566882, 23979707, 9454761, 22020326, 14755292, 25745997]